Candidate Homo sapiens genes, from OCR of the figure and alias matching: BCL10, ATR, DDB1

Caption: Diagram depicting the opposite pathways that modulate p21 levels after different types of DNA damage. The left panel summarizes the main events in the classical p53-dependent p21 upregulation pathway that relies on p53 transcriptional activation and leads to cell cycle arrest. The DNA damage-induced p21 proteolysis pathway is represented on the right panel. When this pathway is activated, the final p21 levels are similarly low regardless of the efficient accumulation of a transcriptionally active p53. The latter process depends on the E3 ligase CRL4CDT2 (CUL4-DDB1-CDT2). Different experimental models (see main text) have shown that ATR activation is required both for the impairment of p21 mRNA transcriptional elongation (with a mechanism that involves CHK1 activation) and for the efficient p21 proteolysis (with a yet unclear mechanism).
Paper: PCNA-coupled p21 degradation after DNA damage: the exception that confirms the rule?. Gastón Soria, et al. DNA Repair (Amst). ;9(4):358-364. PMC2915755, F1
Pathway figure: PCNA-coupled p21 degradation after DNA damage: the exception that confirms the rule?
